Relations of Homo sapiens CAMK2D in HumanCyc, through Pathway Commons
These relations were computed from reaction records, so a cited paper may support only one of the underlying steps.

CAMK2D catalyses a step that follows the step catalysed by OGA [PMID 11788610].